Pathway: L-proline biosynthesis
Organism: Anaeromyxobacter dehalogenans (strain ATCC BAA-258 / DSM 21875 / 2CP-1)

Class: Amino-acid biosynthesis

Sub-pathway: L-glutamate 5-semialdehyde from L-glutamate
Step 2 of 2: Gamma-glutamyl phosphate reductase, gene proA (A2cp1_0236), UniProt B8J8Z7, EC 1.2.1.41
  L-glutamate 5-semialdehyde + phosphate + NADP(+) = L-glutamyl 5-phosphate + NADPH + H(+) [RHEA:19541]
  Location: Cytoplasm
  Evidence for the pathway: by sequence model
